MNXR172773: methylmalonate-semialdehyde dehydrogenase (CoA acylating)

Reaction: propanoate (MNXM1094052) + NADH (MNXM10) + CO2 (MNXM13) + H(+) (MNXM1) = 2-methyl-3-oxopropanoate (MNXM305) + NAD(+) (MNXM8) + H2O (WATER)
Mass and charge balanced.
Compounds:
- propanoate (MNXM1094052; chebi:17272), C3H5O2, charge -1, SMILES CCC(=O)[O-]
- NADH (MNXM10; chebi:57945), C21H27N7O14P2, charge -2, SMILES NC(=O)C1=CN([C@@H]2O[C@H](COP(=O)([O-])OP(=O)([O-])OC[C@H]3O[C@@H](N4C=NC5=C4N=CN=C5N)[C@H](O)[C@@H]3O)[C@@H](O)[C@H]2O)C=CC1
- CO2 (MNXM13; chebi:16526), CO2, charge 0, SMILES O=C=O
- H(+) (MNXM1; mnx:PROTON), H, charge 1, SMILES [H+]
- 2-methyl-3-oxopropanoate (MNXM305; chebi:57700), C4H5O3, charge -1, SMILES CC(C=O)C(=O)[O-]
- NAD(+) (MNXM8; chebi:57540), C21H26N7O14P2, charge -1, SMILES NC(=O)C1=CC=C[N+]([C@@H]2O[C@H](COP(=O)([O-])OP(=O)([O-])OC[C@H]3O[C@@H](N4C=NC5=C4N=CN=C5N)[C@H](O)[C@@H]3O)[C@@H](O)[C@H]2O)=C1
- H2O (WATER; mnx:WATER), H2O, charge 0, SMILES [H]O[H]
EC numbers: 1.2.1.27 (methylmalonate-semialdehyde dehydrogenase (CoA acylating))

The same reaction in each source database:
- SABIO-RK 14972: NAD+ + H2O + 2-Methyl-3-oxopropanoate = NADH + H+ + CO2 + Propanoate
